Methylglyoxal degradation in Brassica oleracea var. gemmifera (Brussel sprouts)

Class: Secondary metabolite metabolism

Sub-pathway: (R)-lactate from methylglyoxal
Step 1 of 2: Putative lactoylglutathione lyase, UniProt Q39366, EC 4.4.1.5
  (R)-S-lactoylglutathione = methylglyoxal + glutathione [RHEA:19069]
  Cofactors: Zn(2+)
  Function: Catalyzes the conversion of hemimercaptal, formed from methylglyoxal and glutathione, to S-lactoylglutathione.
